Pathway figure: CAMP binding protein Epac modulates Ca2+ sparks by a Ca2+/calmodulin kinase signalling pathway in rat cardiac myocytes
Paper: The cAMP binding protein Epac modulates Ca2+ sparks by a Ca2+/calmodulin kinase signalling pathway in rat cardiac myocytes. Laetitia Pereira, et al. J Physiol. 2007 Sep 1;583(Pt 2):685-694. PMC2277038, F7

Caption: cAMP elevation activates Epac, which stimulates CaMKII, which then phosphorylates RyR. SR, sarcoplasmic reticulum; β-AR, β-adrenergic receptor.
